POTEC (Homo sapiens): relations recorded in Comparative Toxicogenomics Database

POTEC is affected by 2,2',4,4'-Tetrabromodiphenyl ether [PMID 31675489]; 2,4,6-tribromophenol [PMID 31675489]; 2,4-dibromophenyl 2,4,6-tribromophenyl ether [PMID 31675489]; 2-palmitoylglycerol [PMID 37199045]; 3,3',5,5'-tetrabromobisphenol A [PMID 31675489]; Resveratrol [PMID 23557933]; benzo[a]pyrene [PMID 27901495]; bisphenol A [PMID 31675489]; calcitriol [PMID 21592394]; decabromodiphenyl ether [PMID 31675489]; pirinixic acid [PMID 17070643]; testosterone [PMID 21592394]; valproic acid [PMID 29154799].